Organism: Homo sapiens
Modification: phosphorylation

Substrates and sites (the sources may list a subunit or partner of the modifying enzyme):
- CDK1: Thr14 [KEA; PMID 12912980, 16083285, 9001210, 9268380]

Enzyme: MYT1L
Protein name: Myelin transcription factor 1-like protein